B2M: pathway-derived functional interactions
Reactome functional interaction network. Organism: Homo sapiens.

- B2M acts on [activation, catalysis, same reaction] GRAP2, LAT, LCP2.
- B2M acts on [activation, catalysis] SHC1.
- B2M acts on [activation, same reaction] VAV1.
- B2M acts on [activation] CSK, IL2, IL2RA, IL2RB, IL2RG, JUN, PAG1, PRKCQ, PTPN11, PTPN6.
- B2M acts on [catalysis] BTK, GRB2, PLCG1, PLCG2, SOS1, VAV2, VAV3.
- B2M acts on and is acted on by [activation, same reaction] CD28, CD80, CD86.
- B2M acts on and is inhibited (-) by [activation, inhibition] IL12A, IL12B, IL12RB1, IL12RB2, JAK2, TYK2.
- B2M inhibits (-) and is acted on by [catalysis, inhibition, same complex, shared input] SAR1B, SEC23A, SEC24A, SEC24B, SEC24C, SEC24D.
- B2M is acted on by [catalysis, same complex, shared input] FYN, LCK, SEC13, SEC31A.
- B2M is acted on by [expression control] NFKB1, SPI1, USF1, USF2.
- B2M is functionally linked, without direction, to [same complex, same reaction, shared input] ATG14, BECN1, PIK3C3, PIK3R4.
- B2M is functionally linked, without direction, to [same complex, shared input] AP1B1, AP1G1, AP1M1, AP1M2, AP1S1, AP1S2, AP1S3, CALR, CBL, CD160, CD247, CD3D, CD3E, CD3G, CD8A, CD8B, HLA-A, HLA-B, HLA-C, HLA-E, HLA-F, HLA-G, HLA-H, KIR2DL1, KIR2DL2, KIR2DL3, KIR2DL4, KIR2DS1, KIR2DS2, KIR3DL1, KIR3DL2, KLRC1, KLRC3, KLRC4, KLRD1, LILRA1, LILRB1, LILRB2, NKG2C, PACS1, PDIA3, PIK3CA, PIK3CB, PIK3R1, PIK3R2, SYK, TAP1, TAP2, TAPBP, TRAC, TRAV19, TRAV29DV5, TRAV3, TRAV8-4, TRB, TRBC1, TRBV12-3, TRBV7-9, TYROBP, ZAP70.
- B2M is functionally linked, without direction, to [same complex] CD1A, CD1B, CD1C, CD1D, KIR2DS4, KLRC2, LNPEP.
- B2M is functionally linked, without direction, to [same reaction] MAPK8.
- B2M is functionally linked, without direction, to [shared input] CANX, SNAP23, VAMP3, VAMP8.